Part of the top canonical pathway affected by in vivo LPS administration into the human lung
Gene Expression Profiles in Alveolar Macrophages Induced by Lipopolysaccharide in Humans. Frederic Reynier, et al. Mol Med. 2012;18(1):1303-1311. PMC3521791, F6

Part of the top canonical pathway affected by in vivo LPS administration into the human lung. From the pathway, for the role of pattern recognition receptors in recognition of bacteria and viruses, we focused specifically on TLR signaling. The intensity of colors indicates the degree of upregulation (red) or downregulation (green).

Text mining of the figure suggests these Homo sapiens genes: LBP, CD14, TLR9, TLR7, TLR4, CD44, TLR5, IL33R, TLR3, TLR6, TLR8, TLR10, TIRAP, BTK, TLR2, TLR1, RNF216, FLII, MYD88, TRAM1, TICAM2, TOLLIP, IRAK1, IRAK4, IRAK2, IRAK3, NLRP12, PIK3CB, TRAFD1, TRAF6, TNFAIP3, TRAF4, MAP3K1, TICAM1, TNIP3, RIPK1, MAP2K1, MAP2K2, MAP2K3, MAP2K7, MAP2K4, TRAF3, MAP2K6, DOK1, DOK2, MAPK14, SOCS1, MAPK1, RELA, NFKB1, DUSP1, MAPK3, RAN, IRF7, IRF3, NOD1, NOD2, CREB1, JUN, BCL3, ELK1
